Tcim (MGI:MGI:1916318)
Organism: Mus musculus
Type: Gene Ontology causal activity model

Annotated activities:
- Tcim acts causally upstream of or within regulation of hemopoiesis [PMID 24937306]
Other statements:
- Tcim (located in cytoplasm) [PMID 24937306]
- Tcim (located in nucleus (part of hematopoietic precursor cell)) [PMID 24937306]